Left side:
- (2E)-geranylhydroquinone [geranylhydroquinone]: CHEBI:24233; formula C16H22O2, charge 0; SMILES CC(C)=CCC/C(C)=C/Cc1cc(O)ccc1O
- reduced [NADPH--hemoprotein reductase]: GENERIC:11964; reactive part FMNH2 (CHEBI:57618)
- O2 [dioxygen]: CHEBI:15379; formula O2, charge 0; SMILES O=O
Right side:
- isoalliodorol: CHEBI:232559; formula C16H22O3, charge 0; SMILES C/C(=C\CC/C(C)=C/Cc1cc(O)ccc1O)CO
- oxidized [NADPH--hemoprotein reductase]: GENERIC:11965; reactive part FMN (CHEBI:58210)
- H2O [water]: CHEBI:15377; formula H2O, charge 0; SMILES O
- H(+) [hydron]: CHEBI:15378; formula H, charge 1; SMILES [H+]
Reaction SMILES (left to right): CC(C)=CCC/C(C)=C/CC1=CC(O)=CC=C1O.CC1=C(C)C=C2C(=C1)NC1=C(NC(=O)NC1=O)N2C[C@H](O)[C@H](O)[C@H](O)COP(=O)([O-])[O-].O=O>>C/C(=C\CC/C(C)=C/CC1=CC(O)=CC=C1O)CO.CC1=C(C)C=C2C(=C1)/N=C1/C(=O)[N-]C(=O)N=C1N2C[C@H](O)[C@H](O)[C@H](O)COP(=O)([O-])[O-].[H]O[H].[H+]
Status: approved, chemically balanced.

Enzymes curated in Swiss-Prot (1 proteins, 1 organisms):
- Ampulloclitocybe clavipes (Club foot) (Clitocybe clavipes): claT, Cytochrome P450 monooxygenase claT (P9WEI5; experimental; PMID:38602511)

Literature: PMID:38602511

These participants make up RHEA:82875: (2E)-geranylhydroquinone + reduced [NADPH--hemoprotein reductase] + O2 = isoalliodorol + oxidized [NADPH--hemoprotein reductase] + H2O + H(+)
